Pathway: S-adenosyl-L-methionine biosynthesis
Organism: Methylobacillus flagellatus (strain ATCC 51484 / DSM 6875 / VKM B-1610 / KT)

Class: Amino-acid biosynthesis

Sub-pathway: S-adenosyl-L-methionine from L-methionine
Step 1 of 1: S-adenosylmethionine synthase, gene metK (Mfla_0194), UniProt Q1H4X2, EC 2.5.1.6
  L-methionine + ATP + H2O = S-adenosyl-L-methionine + phosphate + diphosphate [RHEA:21080]
  Cofactors: Mg(2+), K(+)
  Location: Cytoplasm
  Evidence for the pathway: by sequence model
